# 17-Propyl-5alpha-androst-2-en-17beta-ol
KEGG compound C14933

Properties
Formula: C22H36O
Exact mass: 316.2766
Mol weight: 316.52

Cross-references
PubChem: 17395931
ChEBI: 79458
J-GLOBAL: J2.790.736I
